MNXR134665: reaction in the MetaNetX namespace

Reaction: 3 malonyl-CoA + (E)-caffeoyl-CoA + 3 H(+) = (S)-eriodictyol + 3 CO2 + 4 CoA
Mass and charge balanced.
Compounds:
- malonyl-CoA (MNXM1106093; chebi:57384), C24H33N7O19P3S, charge -5, SMILES CC(C)(COP(=O)([O-])OP(=O)([O-])OC[C@H]1O[C@@H](N2C=NC3=C2N=CN=C3N)[C@H](O)[C@@H]1OP(=O)([O-])[O-])[C@@H](O)C(=O)NCCC(=O)NCCSC(=O)CC(=O)[O-]
- (E)-caffeoyl-CoA (MNXM1369521; chebi:87136), C30H38N7O19P3S, charge -4, SMILES CC(C)(COP(=O)([O-])OP(=O)([O-])OC[C@H]1O[C@@H](N2C=NC3=C2N=CN=C3N)[C@H](O)[C@@H]1OP(=O)([O-])[O-])[C@@H](O)C(=O)NCCC(=O)NCCSC(=O)/C=C/C1=CC=C(O)C(O)=C1
- H(+) (MNXM1; mnx:PROTON), H, charge 1, SMILES [H+]
- (S)-eriodictyol (MNXM1326; chebi:28412), C15H12O6, charge 0, SMILES O=C1C[C@@H](C2=CC(O)=C(O)C=C2)OC2=C1C(O)=CC(O)=C2
- CO2 (MNXM13; chebi:16526), CO2, charge 0, SMILES O=C=O
- CoA (MNXM727276; chebi:57287), C21H32N7O16P3S, charge -4, SMILES CC(C)(COP(=O)([O-])OP(=O)([O-])OC[C@H]1O[C@@H](N2C=NC3=C2N=CN=C3N)[C@H](O)[C@@H]1OP(=O)([O-])[O-])[C@@H](O)C(=O)NCCC(=O)NCCS

The same reaction in each source database:
- ModelSEED rxn04370: 3 H+ + 3 Malonyl-CoA + Caffeoyl-CoA = 4 CoA + 3 CO2 + Eriodictyol
